a beta-D-glucosylceramide(in) + ATP + H2O = a beta-D-glucosylceramide(out) + ADP + phosphate + H(+)
Rhea reaction RHEA:66660

Left side:
- a beta-D-glucosylceramide [β-D-glucosylceramide] (inside): CHEBI:83264; formula C10H17NO8R2, charge 0; SMILES *C(=O)N[C@@H](CO[C@@H]1O[C@H](CO)[C@@H](O)[C@H](O)[C@H]1O)[C@@H](*)O
- ATP [ATP(4−)]: CHEBI:30616; formula C10H12N5O13P3, charge -4; SMILES Nc1ncnc2c1ncn2[C@@H]1O[C@H](COP(=O)([O-])OP(=O)([O-])OP(=O)([O-])[O-])[C@@H](O)[C@H]1O
- H2O [water]: CHEBI:15377; formula H2O, charge 0; SMILES O
Right side:
- a beta-D-glucosylceramide [β-D-glucosylceramide] (outside): CHEBI:83264; formula C10H17NO8R2, charge 0; SMILES *C(=O)N[C@@H](CO[C@@H]1O[C@H](CO)[C@@H](O)[C@H](O)[C@H]1O)[C@@H](*)O
- ADP [ADP(3−)]: CHEBI:456216; formula C10H12N5O10P2, charge -3; SMILES Nc1ncnc2c1ncn2[C@@H]1O[C@H](COP(=O)([O-])OP(=O)([O-])[O-])[C@@H](O)[C@H]1O
- phosphate [hydrogenphosphate]: CHEBI:43474; formula HO4P, charge -2; SMILES O=P([O-])([O-])O
- H(+) [hydron]: CHEBI:15378; formula H, charge 1; SMILES [H+]
Reaction SMILES (left to right): *C(=O)N[C@@H](CO[C@@H]1O[C@H](CO)[C@@H](O)[C@H](O)[C@H]1O)[C@@H](*)O.NC1=NC=NC2=C1N=CN2[C@@H]1O[C@H](COP(=O)([O-])OP(=O)([O-])OP(=O)([O-])[O-])[C@@H](O)[C@H]1O.[H]O[H]>>*C(=O)N[C@@H](CO[C@@H]1O[C@H](CO)[C@@H](O)[C@H](O)[C@H]1O)[C@@H](*)O.NC1=NC=NC2=C1N=CN2[C@@H]1O[C@H](COP(=O)([O-])OP(=O)([O-])[O-])[C@@H](O)[C@H]1O.O=P([O-])([O-])O.[H+]
Status: approved, transport across a membrane, chemically balanced.
General form of 2 reaction(s):
- a beta-D-glucosyl-(1<->1')-N-acylsphing-4-enine(in) + ATP + H2O = a beta-D-glucosyl-(1<->1')-N-acylsphing-4-enine(out) + ADP + phosphate + H(+) (RHEA:38943)
- an N-acyl-beta-D-glucosyl-(1<->1')-sphinganine(in) + ATP + H2O = an N-acyl-beta-D-glucosyl-(1<->1')-sphinganine(out) + ADP + phosphate + H(+) (RHEA:85731)

Enzymes curated in Swiss-Prot (2 proteins, 2 organisms):
- Homo sapiens (Human): ABCA12, Glucosylceramide transporter ABCA12 (Q86UK0; physiological direction left-to-right; experimental; PMID:16007253, PMID:20869849)
- Mus musculus (Mouse): Abca12, Glucosylceramide transporter ABCA12 (E9Q876; physiological direction left-to-right; by similarity)

Literature: PMID:20869849, PMID:16007253
